Organism: Mus musculus

Receptors in cell-cell communication lists:
1. Cd63 (CD63 antigen): listed by ConnectomeDB2025, LIANA mouse consensus; inferred from the human pair; PMID 17708745, 21149578

Ligand: Ambn
Protein name: Ameloblastin